Signaling with Wnt (Mammal) ( Mammalian Wnt signaling pathway Diagram )

Organism: Homo sapiens
Source: INOH (Pathway Commons 12) P238

Contains the pathways:
- Stabilization and accumulation of cytoplasmic beta-catenin (Mammal) ( Mammalian Wnt signaling pathway Diagram ) (followed by: )

References, PMID: 15473860

Steps, following the curated links (steps without a link are placed after those that make their inputs):

Reaction 1: Translocation
Reaction: beta-catenin [cytosol] -> beta-catenin [nucleus]
Where:
  beta-catenin: any of CTNNB1
References, PMID: 15473860
Leads to: step 6, step 2

Reaction 2: Binding
Reaction: beta-catenin + TCF + Smad4 -> beta-catenin:TCF:Smad4 {form 1}
Location: nucleus
Where:
  TCF: any of TCF7, LEF1, TCF7L2, TCF7L1
  Smad4: any of SMAD4
  beta-catenin:TCF:Smad4 {form 1} = complex of TCF, Smad4, beta-catenin
References, PMID: 14755243, 15292219
Leads to: step 3

Reaction 3: Binding
Reaction: beta-catenin:TCF:Smad4 {form 1} + Wnt and TGF-beta target gene {form 1} -> beta-catenin:TCF and DNA {form 3}
Location: nucleus
Where:
  Wnt and TGF-beta target gene {form 1} = complex of regulatory region of Wnt and TGF-beta target gene (IGS_0000036), coding region of Wnt and TGF-beta target gene (IMR_0001980)
  beta-catenin:TCF and DNA {form 3} = complex of Wnt and TGF-beta target gene {form 1}, beta-catenin:TCF:Smad4 {form 1}
References, PMID: 14755243, 15292219
Leads to: step 4

Reaction 4: Transcription
Template: coding region of Wnt and TGF-beta target gene (IMR_0001980)
Product: transcript of Wnt and TGF-beta target gene (IGS_0000037) (RNA)
Location: nucleus
References, PMID: 14755243, 15292219

Reaction 5: Dissociation
Reaction: Groucho:TCF -> TCF + Groucho
Location: nucleus
Where:
  Groucho:TCF = complex of Groucho, TCF
  Groucho: any of TLE4, TLE3, TLE2, TLE1
References, PMID: 15473860
Follows, from another pathway: Signaling without Wnt (Mammal) ( Mammalian Wnt signaling pathway Diagram )
Leads to: step 6

Reaction 6: Binding
Reaction: TCF + beta-catenin -> beta-catenin:TCF {form 1}
Location: nucleus
Where:
  beta-catenin:TCF {form 1} = complex of beta-catenin, TCF
References, PMID: 15473860
Leads to: step 7

Reaction 7: Binding
Reaction: beta-catenin:TCF {form 1} + Wnt target gene {form 2} -> beta-catenin:TCF and DNA {form 1}
Location: nucleus
Where:
  Wnt target gene {form 2} = complex of coding region of Wnt target gene (IMR_0001980), regulatory region of Wnt target gene (IGS_0000036)
  beta-catenin:TCF and DNA {form 1} = complex of Wnt target gene {form 2}, beta-catenin:TCF {form 1}
References, PMID: 15473860
Leads to: step 8, step 10, step 11, step 9

Reaction 8: Binding
Reaction: beta-catenin:TCF {form 1} + Pygopus + Legless -> Pygopus:Legless:beta-catenin:TCF
Location: nucleus
Where:
  Pygopus: any of PYGO2, PYGO1
  Legless: any of BCL9
  Pygopus:Legless:beta-catenin:TCF = complex of beta-catenin:TCF {form 1}, Pygopus, Legless
References, PMID: 11955446, 15473860, 12015286, 11988739

Reaction 9: Transcription
Template: coding region of Wnt target gene (IMR_0001980)
Product: transcript of Wnt target gene (IGS_0000037) (RNA)
Location: nucleus
References, PMID: 15473860

Reaction 10: Binding
Reaction: Brg1 (SMARCA4) + beta-catenin:TCF {form 1} -> Brg1:beta-catenin:TCF
Location: nucleus
Where:
  Brg1:beta-catenin:TCF = complex of Brg1 (SMARCA4), beta-catenin:TCF {form 1}
References, PMID: 15473860, 11532957

Reaction 11: Binding
Reaction: beta-catenin + CBP -> CBP:beta-catenin {form 2}
Location: nucleus
Where:
  CBP: any of EP300, CREBBP
  CBP:beta-catenin {form 2} = complex of CBP, beta-catenin
References, PMID: 10775268, 10769018, 15473860

Reaction 12: Binding
Reaction: Wnt {palmitoylated} [extracellular region] + Frizzled [plasma membrane (integral to plasma membrane)] + LRP5/6 [plasma membrane (integral to plasma membrane)] -> Wnt:Frizzled:LRP5/6 [plasma membrane]
Where:
  Wnt: any of WNT10A, WNT1, WNT5B, WNT7A, WNT8A, WNT11, WNT10B, WNT7B, WNT4, WNT3A, WNT3, WNT9B, WNT9A, WNT8B, WNT2B, WNT2, WNT16, WNT5A, WNT6
  Frizzled: any of FZD9, FZD7, FZD1, FZD8, FZD2, FZD10, FZD5, FZD4, FZD3, FZD6
  LRP5/6: any of LRP6, LRP5
  Wnt:Frizzled:LRP5/6 = complex of Frizzled, LRP5/6, Wnt {palmitoylated}
References, PMID: 15473860, 11029008
Follows, from another pathway: Wnt secretory pathway (Mammal) ( Mammalian Wnt signaling pathway Diagram )

Members (sub-pathways included) (61): APC, AXIN1, AXIN2, BCL9, CREBBP, CSNK1E, CTNNB1, DVL1, DVL1P1, DVL2, DVL3, EP300, FRAT1, FRAT2, FZD1, FZD10, FZD2, FZD3, FZD4, FZD5, FZD6, FZD7, FZD8, FZD9, GSK3B, IGS_0000036, IGS_0000037, IMR_0001980, LEF1, LRP5, LRP6, PYGO1, PYGO2, SMAD4, SMARCA4, TCF7, TCF7L1, TCF7L2, TLE1, TLE2, TLE3, TLE4, WNT1, WNT10A, WNT10B, WNT11, WNT16, WNT2, WNT2B, WNT3, WNT3A, WNT4, WNT5A, WNT5B, WNT6, WNT7A, WNT7B, WNT8A, WNT8B, WNT9A, WNT9B